Regulated networks of key targets-top20 GO items/KEGG pathways
Identification of Bioactive Compounds and Molecular Targets of Compound Herbs Against Stomach Adenocarcinoma: A Network Pharmacology Approach. Lei Liu, et al. Int J Gen Med. 2026;19(NA). PMC13006341, F2

The regulated networks of key targets-top20 GO items/KEGG pathways. (A) The top 20 items of key targets-GO BP regulated network.Small blue circles represent GO_BP Terms, and small yellow circles represent key target sites. The abbreviation “GO” in the figure is for Gene Ontology, the abbreviation “BP” in the figure is for Biological Process. (B) The top 20 items of key targets-GO MF regulated network. The small Orange circle represents the GO MF term and small yellow circles represent key target sites.The abbreviation “MF” in the figure is for Molecular Functions. (C) The top 20 items of key targets-GO CC regulated network. The small green circle represents the GO CC term and small yellow circles represent key target sites. The abbreviation “CC” in the figure is for Cellular Components. (D) The top 20 items of key targets-KEGG pathways regulated network. The small red circle represents the KEGG term and small yellow circles represent key target sites.The abbreviation “KEGG” in the figure is for Kyoto Encyclopedia of Genes and Genomes. (E) Herbs-active ingredients-key targets networks. Green represents herbs, blue represents ingredients, and yellow represents targets

Candidate Homo sapiens genes, from OCR of the figure and alias matching: PLAU, JUN, CYP1B1, IGFBP3, ALOX12, POR, CHEK1, MAOA, NOX1, ESR1, CYP2B6, ADH1C, LBP, CTRB1, TOP2A, MMP1, MGAM, BCL2, AKR1C3, CHRM3, PGR, CDKN1A, ABCG2, PKIA, NR3C2, CHRM1, ADRA1D, CCNA2, SLC6A4, MMP9, THBD, MAPK10, CHRM2, E2F2, SPP1, HSP90AA1, MAOB, E2F1, FOS, MMP3, CXCL11, CCNB1, BIRC5, COL1A1, CYP1A1, PRKCB, CLDN4, KCNH2, HSPB1, PTGS1, PTGER3, SLC2A4, COL3A1, CDK1, GSTM2, AR, CXCL10, HK2, IFNG
